L-tyrosine biosynthesis in Salmonella typhimurium (strain LT2 / SGSC1412 / ATCC 700720)

Class: Amino-acid biosynthesis

Sub-pathway: L-tyrosine from (4-hydroxyphenyl)pyruvate
Step 1 of 1: Aromatic-amino-acid aminotransferase, gene tyrB (STM4248), UniProt P74861, EC 2.6.1.57
  an aromatic L-alpha-amino acid + 2-oxoglutarate = an aromatic oxo-acid + L-glutamate [RHEA:17533]
  Cofactors: pyridoxal 5'-phosphate
  Location: Cytoplasm
